Enzyme: FBXO11
Organism: Homo sapiens
Modification: neddylation
Protein name: F-box only protein 11

Substrates and sites (the sources may list a subunit or partner of the modifying enzyme):
- TP53: Lys320 [HPRD, SIGNOR; PMID 17098746]; Lys321 [HPRD, SIGNOR; PMID 17098746]; Lys370 [HPRD; PMID 17098746]; Lys372 [HPRD; PMID 17098746]; Lys373 [HPRD; PMID 17098746]; Lys381 [HPRD; PMID 17098746]; Lys382 [HPRD; PMID 17098746]; Lys386 [HPRD; PMID 17098746]